MNXR122470: 4-pyridoxate dehydrogenase

Reaction: 4-pyridoxate (MNXM1530) + Acceptor (MNXM8975) = 5-formyl-3-hydroxy-2-methylpyridine-4-carboxylate (MNXM35254) + a reduced two electron carrier (MNXM36)
Not balanced or not checked.
Compounds:
- 4-pyridoxate (MNXM1530; chebi:30959), C8H8NO4, charge -1, SMILES CC1=NC=C(CO)C(C(=O)[O-])=C1O
- Acceptor (MNXM8975; keggC:C00028)
- 5-formyl-3-hydroxy-2-methylpyridine-4-carboxylate (MNXM35254; chebi:140633), C8H6NO4, charge -1, SMILES CC1=NC=C(C=O)C(C(=O)[O-])=C1O
- a reduced two electron carrier (MNXM36; metacycM:Donor-H2), H4*, charge 0, SMILES [H][*]([H])([H])[H]
EC numbers: 1.1.99.42 (4-pyridoxate dehydrogenase)

The same reaction in each source database:
- MetaCyc RXN-8757: 4-pyridoxate + an oxidized electron carrier => 5-formyl-3-hydroxy-2-methylpyridine-4-carboxylate + a reduced two electron carrier
- ModelSEED rxn46994: 4-Pyridoxate + Acceptor = 5-formyl-3-hydroxy-2-methylpyidine-4-carboxylate + Donor-H2
